EC 3.1.1.7: acetylcholinesterase (BRENDA) (part 8 of 17)

Loizzo, M.R.; Tundis, R.; Menichini, F.; Menichini, F. Natural products and their derivatives as cholinesterase inhibitors in the treatment of neurodegenerative disorders: an update (2008), Curr. Med. Chem., 15, 1209-1228.
Organisms: Electrophorus electricus, Homo sapiens
Inhibitors (-): 2-[[2-[(5aS,7R,9aS)-1-formyl-7-hydroxy-4-methoxy-6,7-dihydrodibenzo[b,d]furan-9a(5aH)-yl]ethyl](methyl)amino]butanoic acid [Electrophorus electricus]; 2-[[2-[(5aS,7R,9aS)-7-hydroxy-1-(hydroxymethyl)-4-methoxy-6,7-dihydrodibenzo[b,d]furan-9a(5aH)-yl]ethyl](methyl)amino]butanoic acid [Electrophorus electricus]; 24-ethyl-cholest-7-ene-3,5,6-triol (isolated from Haloxylon recurvum) [Electrophorus electricus]; 24-ethylcholest-6-ene-3,5-diol (isolated from Haloxylon recurvum) [Electrophorus electricus]; 2alpha,11alpha-dihydroxyfawcettiine [Electrophorus electricus]; 2beta-hydroxyepipachysamine D [Electrophorus electricus]; 3-(9-hydroxy-5,6-dimethyl-7H,9H-pyrano[3,4,5-ij]isoquinolin-9-yl)propane-1,2-diol [Electrophorus electricus]; 3-(9-methoxy-5,6-dimethyl-7H,9H-pyrano[3,4,5-ij]isoquinolin-9-yl)propane-1,2-diol [Electrophorus electricus]; 3-carene (50% inhibition at 2 mM) [Electrophorus electricus]; 3-hydroxy-2,2,6-trimethyl-3,4,5,6-tetrahydro-2H-pyrano[3,2c] quinoline 5-one (isolated from Skimmia laureola) [Electrophorus electricus]; 3-O-acetylhamayne [Electrophorus electricus]; 4,5-diethyl-5,6-dihydro[1,3]dioxolo[4,5-j]phenanthridine [Electrophorus electricus]; 4-cymene (isolated from Melaleuca atlernifolia) [Electrophorus electricus]; 4-ethenyl-5-ethyl-5,6-dihydro[1,3]dioxolo[4,5-j]phenanthridine [Electrophorus electricus]; 4-ethenyl-5-hexyl-5,6-dihydro[1,3]dioxolo[4,5-j]phenanthridine [Electrophorus electricus]; 4-ethenyl-5-methyl-5,6-dihydro[1,3]dioxolo[4,5-j]phenanthridine [Electrophorus electricus]; 4-ethenyl-5-pentyl-5,6-dihydro[1,3]dioxolo[4,5-j]phenanthridine [Electrophorus electricus]; 4-ethenyl-5-propyl-5,6-dihydro[1,3]dioxolo[4,5-j]phenanthridine [Electrophorus electricus]; 4-ethyl-5-hexyl-5,6-dihydro[1,3]dioxolo[4,5-j]phenanthridine hydrobromide [Electrophorus electricus]; 4-ethyl-5-methyl-5,6-dihydro[1,3]dioxolo[4,5-j]phenanthridine [Electrophorus electricus]; 4-ethyl-5-pentyl-5,6-dihydro[1,3]dioxolo[4,5-j]phenanthridine [Electrophorus electricus]; 4-ethyl-5-propyl-5,6-dihydro[1,3]dioxolo[4,5-j]phenanthridine [Electrophorus electricus]; 4-ethyl-N-methyl-dihydrophenanthridine [Electrophorus electricus]; 5,6-dimethoxy-9-prop-2-en-1-yl-7H,9H-pyrano[3,4,5-ij]isoquinolin-9-ol [Electrophorus electricus]; 5,7,8,13-tetrahydroindolo [2',3':3,4]pyrido[2,1-b]quinazoline [Electrophorus electricus]; 5,8-dihydro-6H isoquino[1,2b]quinazoline [Electrophorus electricus]; 5-butyl-4-ethenyl-5,6-dihydro[1,3]dioxolo[4,5-j]phenanthridine [Electrophorus electricus]; 5-butyl-4-ethyl-5,6-dihydro[1,3]dioxolo[4,5-j]phenanthridine [Electrophorus electricus]; 5-hydroxy-5,6-seco-dihydrolycorine [Electrophorus electricus]; 5-hydroxy-5,6-secolycorine [Electrophorus electricus]; 5alpha,8alpha-epidioxy-(24S)-ethylcholesta-6,9(11),22(E)-triene-3beta-ol (isolated from Haloxylon recurvum) [Electrophorus electricus]; 6-hydroxycrinamine [Electrophorus electricus]; 6-O-demethylgalanthamine [Electrophorus electricus]; 7-bromo-6-methyl-7H,9H-pyrano[3,4,5-ij]isoquinolin-9-one [Electrophorus electricus]; 8-alpha-ethoxyprecriwelline [Electrophorus electricus]; 9,10-dimethoxy-1,2,3,12,15,16-hexadehydrogalanthan [Electrophorus electricus]; 9-(2-oxo-3-pyrrolidin-1-ylpropyl)-7H-dibenzo[de,h]quinolin-7-one [Electrophorus electricus]; 9-(2-oxo-4-pyrrolidin-1-ylbutyl)-7H-dibenzo[de,h]quinolin-7-one [Electrophorus electricus]; 9-(2-oxo-5-pyrrolidin-1-ylpentyl)-7H-dibenzo[de,h]quinolin-7-one [Electrophorus electricus]; 9-(4-[[2-(dimethylamino)ethyl]amino]-2-oxobutyl)-7H-dibenzo[de,h]quinolin-7-one [Electrophorus electricus]; 9-[3-(dimethylamino)-2-oxopropyl]-7H-dibenzo[de,h]quinolin-7-one [Electrophorus electricus]; 9-[4-(diethylamino)-2-oxobutyl]-7H-dibenzo[de,h]quinolin-7-one [Electrophorus electricus]; 9-[4-(dimethylamino)-2-oxobutyl]-7H-dibenzo[de,h]quinolin-7-one [Electrophorus electricus]; 9-[4-[(2-hydroxyethyl)amino]-2-oxobutyl]-7H-dibenzo[de,h]quinolin-7-one [Electrophorus electricus]; 9-[5-(dimethylamino)-2-oxopentyl]-7H-dibenzo[de,h]quinolin-7-one [Electrophorus electricus]
Inhibitors (-): acacetin [Electrophorus electricus]; alpha-terpinen (isolated from Melaleuca atlernifolia) [Electrophorus electricus]; atricarpan A [Electrophorus electricus]; atricarpan B [Electrophorus electricus]; atricarpan C [Electrophorus electricus]; atricarpan D [Electrophorus electricus]; axillaridine A [Electrophorus electricus]; axillarine C [Electrophorus electricus]; axillarine F [Electrophorus electricus]; Berberine [Electrophorus electricus]; bis-Hup A [Electrophorus electricus]; bis-Hup B [Electrophorus electricus]; bisnorcymserine [Electrophorus electricus]; bulbocapnine (isolated from Corydalis cava) [Electrophorus electricus]; buxabenzacinine (isolated from Buxus hyrcana) [Electrophorus electricus]; buxandrine (isolated from Buxus hyrcana) [Electrophorus electricus]; buxidin (isolated from Buxus hyrcana) [Electrophorus electricus]; buxippine-K (isolated from Buxus hyrcana) [Electrophorus electricus]; buxoviricine (isolated from Buxus hyrcana) [Electrophorus electricus]; carinatumin A [Electrophorus electricus]; carvacrol (isolated from Thymus vulgaris essential oil) [Electrophorus electricus]; cherylline [Electrophorus electricus]; coryldammine [Electrophorus electricus]; crinamidine [Electrophorus electricus]; crinamine [Electrophorus electricus]; crinine [Electrophorus electricus]; cyclanoline [Electrophorus electricus]; cymserine [Electrophorus electricus]; dec-N-dimethylregeline [Electrophorus electricus]; dehydroevodiamine hydrochloride (isolated from Evodia rutaecarpa) [Electrophorus electricus]; epibuphasine [Electrophorus electricus]; epivittatine [Electrophorus electricus]; ethyl [2-[(5aS,7R,9aS)-1-formyl-7-hydroxy-4-methoxy-6,7-dihydrodibenzo[b,d]furan-9a(5aH)-yl]ethyl]methylcarbamate [Electrophorus electricus]; ethyl [2-[(5aS,7R,9aS)-7-hydroxy-1-(hydroxymethyl)-4-methoxy-6,7-dihydrodibenzo[b,d]furan-9a(5aH)-yl]ethyl]methylcarbamate [Electrophorus electricus]; gamma-terpinen (isolated from Melaleuca atlernifolia) [Electrophorus electricus]; haloxyline A [Electrophorus electricus]; haloxyline B [Electrophorus electricus]; hamayne [Electrophorus electricus]; homoproaporphine [Electrophorus electricus]; huperzine A [Electrophorus electricus]; huperzine B (reversible) [Electrophorus electricus]; huperzine R [Electrophorus electricus]; huprine X [Electrophorus electricus]; huprine Y [Electrophorus electricus]; hyrcamine (isolated from Buxus hyrcana) [Electrophorus electricus]; hyrcanone (isolated from Buxus hyrcana) [Electrophorus electricus]; hyrcatrienine (isolated from Buxus hyrcana) [Electrophorus electricus]; iolantamine iodomethylate [Electrophorus electricus]; isolariin A (isolated from Linaria reflexa) [Electrophorus electricus]; isolariin B (isolated from Linaria reflexa) [Electrophorus electricus]; isoquinolin-1-yl(2-methoxyphenyl)methanol [Electrophorus electricus]; Jatrorrhizine [Electrophorus electricus]; kesselridine [Electrophorus electricus]; kesselridine iodomethylate [Electrophorus electricus]; kesselringine [Electrophorus electricus]; lawsaritol (isolated from Haloxylon recurvum) [Electrophorus electricus]; leufolin A (isolated from Leucas urticifolia) [Electrophorus electricus]; leufolin B (isolated from Leucas urticifolia) [Electrophorus electricus]; linalool (isolated from Thymus vulgaris essential oil) [Electrophorus electricus]; linariin [Electrophorus electricus]; linarin [Electrophorus electricus]; luteidine [Electrophorus electricus]; luteidine iodomethylate [Electrophorus electricus]; luteinone [Electrophorus electricus]; lycoposerramine [Electrophorus electricus]; lycorine [Electrophorus electricus]; maritidine [Electrophorus electricus]; merenderin [Electrophorus electricus]; potency and mechanism of diverse enzyme inhibitors, corydaline and ribalinine, isolated from Skimmia laureola, are specific for acetylcholinesterase, overview [Electrophorus electricus]; N,N,N-trimethyl-2-oxo-3-(7-oxo-7H-dibenzo[de,h]quinolin-9-yl)propan-1-aminium [Electrophorus electricus]; N,N,N-trimethyl-3-oxo-4-(7-oxo-7H-dibenzo[de,h]quinolin-9-yl)butan-1-aminium [Electrophorus electricus]
Inhibitors (-): N,N,N-trimethyl-4-oxo-5-(7-oxo-7H-dibenzo[de,h]quinolin-9-yl)pentan-1-aminium [Electrophorus electricus]; N-(2-phenylethyl)-N-[(12Z)-7,8,9,10-tetrahydroazepino [2,1b]quinazolin-12(6H)-ylidene]amine [Electrophorus electricus]; N-desmethyl-8alpha-ethoxypretazzettine [Electrophorus electricus]; N-desmethyl-8beta-ethoxypretazzettine [Electrophorus electricus]; N-methylstepholidine [Electrophorus electricus]; N3-demethylsaracodine [Electrophorus electricus]; Nb-dimethylcycloxobuxoviricine (isolated from Buxus hyrcana) [Electrophorus electricus]; O-acetyllycorine [Electrophorus electricus]; O-methylmaritidine [Electrophorus electricus]; oxazaphenalene lactone [Electrophorus electricus]; palmatine [Electrophorus electricus]; papyramine [Electrophorus electricus]; physostigmine [Electrophorus electricus]; powelline [Electrophorus electricus]; protoberberine [Electrophorus electricus]; regelamine [Electrophorus electricus]; regeline [Electrophorus electricus]; regeline iodomethylate [Electrophorus electricus]; rutaecaerpine [Electrophorus electricus]; saligcinnamide [Electrophorus electricus]; salignarine-C (isolated from Sarcococca saligna) [Electrophorus electricus]; salignenamide A [Electrophorus electricus]; salignenamide D [Electrophorus electricus]; salignenamide E [Electrophorus electricus]; salignenamide F [Electrophorus electricus]; sarcorine [Electrophorus electricus]; sarcovagenine-C (isolated from Sarcococca saligna) [Electrophorus electricus]; sarsalignenone [Electrophorus electricus]; sarsalignone [Electrophorus electricus]; slavin A (isolated from Salvia santolinifolia) [Electrophorus electricus]; slavin B (isolated from Salvia santolinifolia) [Electrophorus electricus]; stephaoxocanidine [Electrophorus electricus]; stepharanine [Electrophorus electricus]; stepholidine [Electrophorus electricus]; tacrine [Electrophorus electricus]; taspine (isolated from Thymus vulgaris essential oil) [Electrophorus electricus]; tazettine [Electrophorus electricus]; terpinen-4-ol (isolated from Melaleuca atlernifolia) [Electrophorus electricus]; thymohydroquinone (isolated from Thymus vulgaris essential oil) [Electrophorus electricus]; Thymol (isolated from Thymus vulgaris essential oil) [Electrophorus electricus]; thymoquinone (isolated from Thymus vulgaris essential oil) [Electrophorus electricus]; tolserine [Electrophorus electricus]; undulatine [Electrophorus electricus]; vaganine A [Electrophorus electricus]
IC50: 0.000000228 mM for bisnorcymserine [Electrophorus electricus]; 0.00000289 mM for 4-ethenyl-5-methyl-5,6-dihydro[1,3]dioxolo[4,5-j]phenanthridine [Electrophorus electricus]; 0.00001 mM for (3aS,8aR)-1,3a,8-trimethyl-1,2,3,3a,8,8a-hexahydropyrrolo[2,3-b]indol-5-yl (2-ethylphenyl)carbamate [Electrophorus electricus]; 0.000014 mM for (3aS,8aR)-1,3a,8-trimethyl-1,2,3,3a,8,8a-hexahydropyrrolo[2,3-b]indol-5-yl (2,4-dimethylphenyl)carbamate [Electrophorus electricus]; 0.000016 mM for (4aS,6R,8aS)-6-hydroxy-3-methoxy-11-[10-[(4aS,6R,8aS)-3-methoxy-6-methyl-5,6,9,10-tetrahydro-4aH-[1]benzofuro[3a,3,2-ef][2]benzazepin-11(12H)-yl]decyl]-5,6,9,10-tetrahydro-4aH-[1]benzofuro[3a,3,2-ef][2]benzazepin-11-ium [Electrophorus electricus]; 0.000022 mM for phenserine [Electrophorus electricus]; 0.000022 mM for (4aS,6R,8aS)-6-hydroxy-3-methoxy-11-[8-[(4aS,6R,8aS)-3-methoxy-6-methyl-5,6,9,10-tetrahydro-4aH-[1]benzofuro[3a,3,2-ef][2]benzazepin-11(12H)-yl]octyl]-5,6,9,10-tetrahydro-4aH-[1]benzofuro[3a,3,2-ef][2]benzazepin-11-ium [Electrophorus electricus]; 0.000023 mM for (3aS,8aR)-1,3a,8-trimethyl-1,2,3,3a,8,8a-hexahydropyrrolo[2,3-b]indol-5-yl (2,3-dimethylphenyl)carbamate [Electrophorus electricus]; 0.000026 mM for (3aS,8aR)-1,3a,8-trimethyl-1,2,3,3a,8,8a-hexahydropyrrolo[2,3-b]indol-5-yl (2,5-dimethylphenyl)carbamate [Electrophorus electricus]; 0.000028 mM for physostigmine [Electrophorus electricus]; 0.000071 mM for 19,20-dihydroervahanine [Electrophorus electricus]; 0.000227 mM for 19,20-dihydrotabernamine [Electrophorus electricus]; 0.00023 mM for (4aS,6R,8aS)-3-methoxy-11-[8-[(4aS,6R,8aS)-3-methoxy-6-methyl-5,6,9,10-tetrahydro-4aH-[1]benzofuro[3a,3,2-ef][2]benzazepin-11(12H)-yl]octyl]-5,6,9,10,11,12-hexahydro-4aH-[1]benzofuro[3a,3,2-ef][2]benzazepin-6-ol [Electrophorus electricus]; 0.00026 mM for palmatine [Electrophorus electricus]; 0.00035 mM for (-)-galanthamine [Electrophorus electricus]; 0.00058 mM for Berberine [Electrophorus electricus]; 0.00079 mM for huperzine B [Electrophorus electricus]; 0.0008 mM for huperzine A [Electrophorus electricus]; 0.00093 mM for Jatrorrhizine [Electrophorus electricus]; 0.00096 mM for O-acetyllycorine [Electrophorus electricus]; 0.0046 mM for carinatumin A [Electrophorus electricus]; 0.007 mM for carinatumin B [Electrophorus electricus]; 0.0167 mM for lycoposerramine [Electrophorus electricus]; 0.0279 mM for 2alpha,11alpha-dihydroxyfawcettiine [Electrophorus electricus]; 0.035 mM for 5-hydroxy-huperzine A [Electrophorus electricus]; 0.049 mM for 7-bromo-6-methyl-7H,9H-pyrano[3,4,5-ij]isoquinolin-9-one [Electrophorus electricus]; 0.105 mM for 1,5,6-trimethyl-9-oxo-7H,9H-pyrano[3,4,5-ij]isoquinolin-1-ium [Electrophorus electricus]
Source tissue: electric organ [Electrophorus electricus]
Names used: acetylcholinesterase [Homo sapiens, Electrophorus electricus]; AChE [Homo sapiens, Electrophorus electricus]

Acharya, J.; Gupta, A.K.; Dubey, D.K.; Raza, S.K. Synthesis and evaluation of novel bis-pyridinium oximes as reactivators of DFP-inhibited acetylcholinesterase (2008), Eur. J. Med. Chem., 44, 1335-1340.
Organisms: Electrophorus electricus
Substrates and products: acetylthiocholine iodide + H2O -> acetate + thiocholine iodide (detection with 5,5'-dithio-bis-2-nitrobenzoic acid, i.e. DTNB)
Inhibitors (-): diisopropyl phosphorofluoridate (synthesis and evaluation of novel bis-pyridinium oximes as reactivators of DFP-inhibited acetylcholinesterase, overview. 1,3-Dimethoxymethyl benzene bis-[4,40-(hydroxyiminomethyl) pyridinium] dichloride and 1,4-dimethoxy but-2-ene bis-[4,40-(hydroxyiminomethyl) pyridinium] dichloride show high efficacy)
Source tissue: commercial preparation
pH optimum: 8 (assay at)
Temperature optimum: 22 °C (assay at room temperature)
Names used: AChE

Belluti, F.; Piazzi, L.; Bisi, A.; Gobbi, S.; Bartolini, M.; Cavalli, A.; Valenti, P.; Rampa, A. Design, synthesis, and evaluation of benzophenone derivatives as novel acetylcholinesterase inhibitors (2008), Eur. J. Med. Chem., 44, 1341-1348.
Organisms: Homo sapiens
Substrates and products: acetylthiocholine iodide + H2O -> acetate + thiocholine iodide (detection with 5,5'-dithio-bis-2-nitrobenzoic acid, i.e. DTNB)
Inhibitors (-): (3,4-dimethoxyphenyl)-(4-([(2-dimethylaminoethyl)-methylamino]methyl)phenyl)-methanone; (3,4-dimethoxyphenyl)-(4-([(2-methoxybenzyl)methylamino]methyl)phenyl)-methanone; (3,4-dimethoxyphenyl)-(4-([methyl-(3-methylbenzyl)amino]methyl)phenyl)methanone; (3,4-dimethoxyphenyl)-(4-([methyl-(3-nitrobenzyl)amino]methyl)phenyl)methanone; (3,4-dimethoxyphenyl)-(4-morpholin-4-ylmethylphenyl)methanone; (3,4-dimethoxyphenyl)-(4-[(methylprop-2-ynylamino)-methyl]phenyl)methanone; (3,4-dimethoxyphenyl)-{4-[(ethylpropylamino)methyl]phenyl}methanone; (4-([benzyl-(2-dimethylaminoethyl)amino]methyl)-phenyl)-(3,4-dimethoxyphenyl)methanone; (4-([benzyl-(2-hydroxyethyl)amino]methyl)phenyl)-(3,4-dimethoxyphenyl)methanone; (4-[(benzylethylamino)methyl]phenyl)-(3,4-dimethoxyphenyl)methanone; (4-[(benzylmethylamino)methyl]phenyl)-(3,4-dimethoxyphenyl)methanone; (4-[(benzylmethylamino)methyl]phenyl)-(3-fluoro-4-methoxyphenyl)methanone; (4-[(benzylmethylamino)methyl]phenyl)-(4-methoxyphenyl)methanone; (4-[(benzylmethylamino)methyl]phenyl)naphthalen-2-yl-methanone; (4-[3-(benzylmethylamino)propenyl]phenyl)-(3,4-dimethoxyphenyl)methanone; donepezil; design, synthesis, and evaluation of benzophenone derivatives as novel acetylcholinesterase inhibitors, structure-based drug design, overview; [4-(3,4-dihydro-1H-isoquinolin-2-ylmethyl)phenyl]-(3,4-dimethoxyphenyl)methanone
IC50: 0.00002 mM for donepezil; 0.00046 mM for (4-[(benzylmethylamino)methyl]phenyl)-(3,4-dimethoxyphenyl)methanone (pH 8.0, 37°C); 0.0006 mM for (4-[(benzylethylamino)methyl]phenyl)-(3,4-dimethoxyphenyl)methanone (pH 8.0, 37°C); 0.0014 mM for (4-([benzyl-(2-hydroxyethyl)amino]methyl)phenyl)-(3,4-dimethoxyphenyl)methanone (pH 8.0, 37°C); 0.0016 mM for (4-[(benzylmethylamino)methyl]phenyl)-(3-fluoro-4-methoxyphenyl)methanone (pH 8.0, 37°C); 0.0017 mM for (3,4-dimethoxyphenyl)-(4-([methyl-(3-methylbenzyl)amino]methyl)phenyl)methanone (pH 8.0, 37°C); 0.0018 mM for (4-[(benzylmethylamino)methyl]phenyl)-(4-methoxyphenyl)methanone (pH 8.0, 37°C); 0.0021 mM for (4-[3-(benzylmethylamino)propenyl]phenyl)-(3,4-dimethoxyphenyl)methanone (pH 8.0, 37°C); 0.0024 mM for (3,4-dimethoxyphenyl)-(4-([(2-dimethylaminoethyl)-methylamino]methyl)phenyl)-methanone (pH 8.0, 37°C); 0.0037 mM for (3,4-dimethoxyphenyl)-(4-([(2-methoxybenzyl)methylamino]methyl)phenyl)-methanone (pH 8.0, 37°C); 0.0043 mM for (3,4-dimethoxyphenyl)-(4-([methyl-(3-nitrobenzyl)amino]methyl)phenyl)methanone (pH 8.0, 37°C); 0.0086 mM for (4-([benzyl-(2-dimethylaminoethyl)amino]methyl)-phenyl)-(3,4-dimethoxyphenyl)methanone (pH 8.0, 37°C); 0.0196 mM for (4-[(benzylmethylamino)methyl]phenyl)naphthalen-2-yl-methanone (pH 8.0, 37°C); 0.0272 mM for (3,4-dimethoxyphenyl)-(4-[(methylprop-2-ynylamino)-methyl]phenyl)methanone (pH 8.0, 37°C); 0.0368 mM for (3,4-dimethoxyphenyl)-(4-[(ethylpropylamino)methyl]phenyl)methanone (pH 8.0, 37°C); 0.054 mM for [4-(3,4-dihydro-1H-isoquinolin-2-ylmethyl)phenyl]-(3,4-dimethoxyphenyl)methanone (pH 8.0, 37°C); 0.345 mM for (3,4-dimethoxyphenyl)-(4-morpholin-4-ylmethylphenyl)methanone (pH 8.0, 37°C)
Localisation: extracellular
Source tissue: serum
pH optimum: 8 (assay at)
Temperature optimum: 37 °C (assay at)
Names used: AChE

Jia, P.; Sheng, R.; Zhang, J.; Fang, L.; He, Q.; Yang, B.; Hu, Y. Design, synthesis and evaluation of galanthamine derivatives as acetylcholinesterase inhibitors (2008), Eur. J. Med. Chem., 44, 772-784.
Organisms: Rattus norvegicus
Substrates and products: acetylthiocholine iodide + H2O -> acetate + thiocholine iodide (detection with 5,5'-dithio-bis-2-nitrobenzoic acid, i.e. DTNB)
Inhibitors (-): 10-N-demethyl-10-N-(10-(4-(piperidin-1-ylmethyl)-phenoxy)decan-1-yl)-galanthamine; 10-N-demethyl-10-N-(12-(4-(piperidin-1-ylmethyl)-phenoxy)dodecan-1-yl)-galanthamine; 10-N-demethyl-10-N-(2-(4-(piperidin-1-ylmethyl)phenoxy)ethan-1-yl)-galanthamine; 10-N-demethyl-10-N-(3-(4-(piperidin-1-ylmethyl)phenoxy)propan-1-yl)-galanthamine; 10-N-demethyl-10-N-(4-(1-benzylpiperidin-4-yloxy)-butan-1-yl)-galanthamine; 10-N-demethyl-10-N-(4-(3-(1-morpholinoethyl)phenoxy)butan-1-yl)-galanthamine; 10-N-demethyl-10-N-(4-(4-((diethylamino)methyl)-phenoxy)butan-1-yl)-galanthamine; 10-N-demethyl-10-N-(4-(4-(morpholinomethyl)phenoxy)butan-1-yl)-galanthamine; 10-N-demethyl-10-N-(4-(4-(piperidin-1-ylmethyl)phenoxy)butan-1-yl)-galanthamine; 10-N-demethyl-10-N-(4-(4-(pyrrolidine-1-carbonyl)-phenoxy)butan-1-yl)-galanthamine; 10-N-demethyl-10-N-(5-(4-(piperidin-1-ylmethyl)phenoxy)pentan-1-yl)-galanthamine; 10-N-demethyl-10-N-(6-(1-benzylpiperidin-4-yloxy)-hexan-1-yl)-galanthamine; 10-N-demethyl-10-N-(6-(3-(1-morpholinoethyl)phenoxy)hexan-1-yl)-galanthamine; 10-N-demethyl-10-N-(6-(4-((diethylamino)methyl)-phenoxy)hexan-1-yl)-galanthamine; 10-N-demethyl-10-N-(6-(4-(morpholinomethyl)phenoxy)hexan-1-yl)-galanthamine; 10-N-demethyl-10-N-(6-(4-(piperidin-1-ylmethyl)phenoxy)hexan-1-yl)-galanthamine; 10-N-demethyl-10-N-(6-(4-(pyrrolidine-1-carbonyl)-phenoxy)hexan-1-yl)-galanthamine; 10-N-demethyl-10-N-(8-(4-(piperidin-1-ylmethyl)phenoxy)octan-1-yl)-galanthamine; 10-N-demethyl-10-N-(9-(4-(piperidin-1-ylmethyl)phenoxy)nonan-1-yl)-galanthamine; galanthamine; design, synthesis and evaluation of galanthamine derivatives as acetylcholinesterase inhibitors, overview
IC50: 0.0000056 mM for 10-N-demethyl-10-N-(6-(4-(piperidin-1-ylmethyl)phenoxy)hexan-1-yl)-galanthamine (pH 7.4, 37°C); 0.0000065 mM for 10-N-demethyl-10-N-(5-(4-(piperidin-1-ylmethyl)phenoxy)pentan-1-yl)-galanthamine (pH 7.4, 37°C); 0.0000089 mM for 10-N-demethyl-10-N-(6-(4-((diethylamino)methyl)-phenoxy)hexan-1-yl)-galanthamine (pH 7.4, 37°C); 0.0000124 mM for 10-N-demethyl-10-N-(4-(4-(piperidin-1-ylmethyl)phenoxy)butan-1-yl)-galanthamine (pH 7.4, 37°C); 0.000018 mM for 10-N-demethyl-10-N-(3-(4-(piperidin-1-ylmethyl)phenoxy)propan-1-yl)-galanthamine (pH 7.4, 37°C); 0.0000245 mM for 10-N-demethyl-10-N-(2-(4-(piperidin-1-ylmethyl)phenoxy)ethan-1-yl)-galanthamine (pH 7.4, 37°C); 0.0000347 mM for 10-N-demethyl-10-N-(8-(4-(piperidin-1-ylmethyl)phenoxy)octan-1-yl)-galanthamine (pH 7.4, 37°C); 0.0000538 mM for 10-N-demethyl-10-N-(4-(4-(pyrrolidine-1-carbonyl)-phenoxy)butan-1-yl)-galanthamine (pH 7.4, 37°C); 0.0000581 mM for 10-N-demethyl-10-N-(12-(4-(piperidin-1-ylmethyl)-phenoxy)dodecan-1-yl)-galanthamine (pH 7.4, 37°C); 0.0000612 mM for 10-N-demethyl-10-N-(10-(4-(piperidin-1-ylmethyl)-phenoxy)decan-1-yl)-galanthamine (pH 7.4, 37°C); 0.0000881 mM for 10-N-demethyl-10-N-(9-(4-(piperidin-1-ylmethyl)phenoxy)nonan-1-yl)-galanthamine (pH 7.4, 37°C); 0.0000941 mM for 10-N-demethyl-10-N-(4-(3-(1-morpholinoethyl)phenoxy)butan-1-yl)-galanthamine (pH 7.4, 37°C); 0.0000991 mM for 10-N-demethyl-10-N-(4-(4-(morpholinomethyl)phenoxy)butan-1-yl)-galanthamine (pH 7.4, 37°C); 0.000113 mM for 10-N-demethyl-10-N-(6-(4-(morpholinomethyl)phenoxy)hexan-1-yl)-galanthamine (pH 7.4, 37°C); 0.000122 mM for 10-N-demethyl-10-N-(6-(4-(pyrrolidine-1-carbonyl)-phenoxy)hexan-1-yl)-galanthamine (pH 7.4, 37°C); 0.000146 mM for 10-N-demethyl-10-N-(4-(4-((diethylamino)methyl)-phenoxy)butan-1-yl)-galanthamine (pH 7.4, 37°C); 0.000154 mM for 10-N-demethyl-10-N-(6-(3-(1-morpholinoethyl)phenoxy)hexan-1-yl)-galanthamine (pH 7.4, 37°C); 0.000222 mM for 10-N-demethyl-10-N-(6-(1-benzylpiperidin-4-yloxy)-hexan-1-yl)-galanthamine (pH 7.4, 37°C); 0.000306 mM for 10-N-demethyl-10-N-(4-(1-benzylpiperidin-4-yloxy)-butan-1-yl)-galanthamine (pH 7.4, 37°C); 0.001165 mM for galanthamine (pH 7.4, 37°C)
Source tissue: brain cortex
pH optimum: 7.4 (assay at)
Temperature optimum: 37 °C (assay at)
Names used: AChE

Nachon, F.; Stojan, J.; Fournier, D. Insights into substrate and product traffic in the Drosophila melanogaster acetylcholinesterase active site gorge by enlarging a back channel (2008), FEBS J., 275, 2659-2664.
Organisms: Drosophila melanogaster
Protein: Ace (P07140)
Substrates and products: acetylthiocholine iodide + H2O -> acetate + thiocholine iodide (detection with 5,5'-dithio-bis-2-nitrobenzoic acid, i.e. DTNB); active site structure and substrate channels of wild-type and mutant enzymes, overview
KM: substrate binding kinetics of wild-type and mutant enzymes, overview
Variants: W83A (mutational enlarging of a channel located at the bottom of the active site gorge in the Drosophila enzyme. Mutation of Trp83 to Ala or Glu widens the channel from 5 A to 9 A. The kinetics of substrate hydrolysis and the effect of ligands that close the main entrance, overview. In mutant W83A ligands that close the main entrance do not inhibit substrate hydrolysis because the traffic can pass via an alternative route); W83E (mutational enlarging of a channel located at the bottom of the active site gorge in the Drosophila enzyme. Mutation of Trp83 to Ala or Glu widens the channel from 5 A to 9 A. The kinetics of substrate hydrolysis and the effect of ligands that close the main entrance, overview. In mutant W83E ligands that close the main entrance do not inhibit substrate hydrolysis because the traffic can pass via an alternative route)
pH optimum: 7 (assay at)
Temperature optimum: 25 °C (assay at)

Perrin, B.; Rowland, M.; Wolfe, M.; Tsigelny, I.; Pezzementi, L. Thermal denaturation of wild type and mutant recombinant acetylcholinesterase from amphioxus: effects of the temperature of in vitro expression and of reversible inhibitors (2008), Invert. Neurosci., 8, 147-155.
Organisms: Branchiostoma floridae
Inhibitors (-): BW284c51; edrophonium; ethopropazine; propidium
Variants: C310A (site-directed mutagenesis, the mutant shows altered thermal stability and sensitivity to inhibitors compared to the wild-type enzyme); C310A/C466A (site-directed mutagenesis, the mutant shows altered thermal stability and sensitivity to inhibitors compared to the wild-type enzyme); C310A/F312I (site-directed mutagenesis, the mutant shows unaltered thermal stability but altered sensitivity to inhibitors compared to the wild-type enzyme); C466A (site-directed mutagenesis, the mutant shows altered thermal stability and sensitivity to inhibitors compared to the wild-type enzyme); F312I (site-directed mutagenesis, the mutant shows altered thermal stability and sensitivity to inhibitors compared to the wild-type enzyme)
Subunits: structure homology molecular modelling, overview
pH optimum: 7 (assay at)
Temperature optimum: 30-37 °C (assay at)
Thermal stability: 30-37 °C (thermal inactivation rates and kinetics of wild-type and mutant enzymes, overview)
Cloning: expression of wild-type and mutant enzymes in COS-7 cells
Names used: ChE2; cholinesterase 2

Xu, Z.; Yao, S.; Wei, Y.; Zhou, J.; Zhang, L.; Wang, C.; Guo, Y. Monitoring enzyme reaction and screening of inhibitors of acetylcholinesterase by quantitative matrix-assisted laser desorption/ionization fourier transform mass spectrometry (2008), J. Am. Soc. Mass Spectrom., 19, 1849-1855.
Organisms: Electrophorus electricus
Protein: type VI-S AChE
Natural substrates and products: acetylcholine + H2O -> acetate + choline
Substrates and products: development of an assay method for quantification of the product of enzymatic reaction using substrate as internal standard, thus eliminating the need for addition of an internal standard, mass spectrometric analysis, overview
Inhibitors (-): galanthamine; huperzine A (linear mixed inhibition of AChE)
Ki: inhibition kinetics
IC50: 0.00239 mM for galanthamine
KM: 0.0739 mM for Acetylcholine
Source tissue: commercial preparation
pH optimum: 7.5 (assay at)
Temperature optimum: 37 °C (assay at)
Names used: AChE; type VI-S AChE

Mroczek, T. Highly efficient, selective and sensitive molecular screening of acetylcholinesterase inhibitors of natural origin by solid-phase extraction-liquid chromatography/electrospray ionisation-octopole-orthogonal acceleration time-of-flight-mass spectrometry an (2009), J. Chromatogr. A, 1216, 2519-2528.
Organisms: Electrophorus electricus
Inhibitors (-): 1,2-dihydrogalanthamine (from Narcissus jonquilla extract); galanthamine; hippeastrine; lycorine; inhibitor screening by solid-phase extraction-liquid chromatography/electrospray ionisation-octopole-orthogonal acceleration time-of-flight-mass spectrometry and novel thin-layer chromatography-based bioautography, overview
Source tissue: commercial preparation
Names used: AChE

Nawaz, S.A.; Umbreen, S.; Kahlid, A.; Ansari, F.L.; Choudhary, M.I. Structural insight into the inhibition of acetylcholinesterase by 2,3,4, 5-tetrahydro-1, 5-benzothiazepines (2008), J. Enzyme Inhib. Med. Chem., 23, 206-212.
Organisms: Tetronarce californica
Protein: ache (P04058) (type VI-S AChE)
Substrates and products: acetylthiocholine + H2O -> acetate + thiocholine
Inhibitors (-): 2-(2-phenyl-2,3,4,5-tetrahydro-1,5-benzothiazepin-4-yl)phenol; 2-[2-(4-fluorophenyl)-2,3,4,5-tetrahydro-1,5-benzothiazepin-4-yl]phenol; 2-[2-(4-methylphenyl)-2,3,4,5-tetrahydro-1,5-benzothiazepin-4-yl]phenol; galanthamine; three-dimensional structure and molecular docking to AChE of benzodiazepine inhibitors, amino acid residues involved in docking, overview
IC50: 0.0008 mM for 2-(2-phenyl-2,3,4,5-tetrahydro-1,5-benzothiazepin-4-yl)phenol (pH 8.0, 25°C); 0.0011 mM for 2-[2-(4-fluorophenyl)-2,3,4,5-tetrahydro-1,5-benzothiazepin-4-yl]phenol (pH 8.0, 25°C); 0.0015 mM for 2-[2-(4-methylphenyl)-2,3,4,5-tetrahydro-1,5-benzothiazepin-4-yl]phenol (pH 8.0, 25°C)
KM: kinetics, overview
pH optimum: 8 (assay at)
Temperature optimum: 25 °C (assay at)
Names used: AChE; type VI-S AChE

Ghadimi, S.; Mousavi, S.L.; Javani, Z. Synthesis, lipophilicity study and in vitro evaluation of some rodenticides as acetylcholinesterase reversible inhibitors (2008), J. Enzyme Inhib. Med. Chem., 23, 213-217.
Organisms: Homo sapiens
Substrates and products: acetylthiocholine + H2O -> acetate + thiocholine
Inhibitors (-): quantitative structure-activity relationships, overview; N,N-dimethyl phosphoramidic acid bis-(4-chlorophenyl) ester binding activity and lipophilicity, overview; N,N-dimethyl phosphoramidic acid bis-(4-methylphenyl) ester binding activity and lipophilicity, overview; N,N-dimethyl phosphoramidic acid bis-phenyl ester binding activity and lipophilicity, overview
Source tissue: commercial preparation; erythrocyte
Names used: AChE
IC50 (mM): 31.3 Homo sapiens N,N-dimethyl phosphoramidic acid bis-phenyl ester 35.4 Homo sapiens N,N-dimethyl phosphoramidic acid bis-(4-methylphenyl) ester 40.9 Homo sapiens N,N-dimethyl phosphoramidic acid bis-(4-chlorophenyl) ester

Darvesh, S.; Darvesh, K.V.; McDonald, R.S.; Mataija, D.; Walsh, R.; Mothana, S.; Lockridge, O.; Martin, E. Carbamates with differential mechanism of inhibition toward acetylcholinesterase and butyrylcholinesterase (2008), J. Med. Chem., 51, 4200-4212.
Organisms: Homo sapiens
Natural substrates and products: acetylcholinesterase is a serine hydrolase that catalyze the hydrolysis of acetylcholine, thus regulating cholinergic neurotransmission
Substrates and products: acetylthiocholine + H2O -> acetate + thiocholine (detection using 5,5'-dithiobis(2-nitrobenzoic acid))
Inhibitors (-): 1-naphthyl phenothiazine carbamate; 2-(1-piperidinyl)ethyl phenothiazine carbamate; 2-(1-pyrrolidinyl)ethyl phenothiazine carbamate; 2-(4-morpholino)ethyl phenothiazine carbamate; 2-(N,N-diethylamino)ethyl phenothiazine carbamate; 2-(N,N-dimethylamino)ethyl phenothiazine carbamate; 2-chlorophenyl phenothiazine carbamate; 2-methoxyphenyl phenothiazine carbamate; 2-methylphenyl phenothiazine carbamate; 2-naphthyl phenothiazine carbamate; 2-t-butylphenyl phenothiazine carbamate; 3-(N,N-diethylamino)propyl phenothiazine carbamate; 3-(N,N-dimethylamino) phenyl phenothiazine carbamate (binding by residues F329 and Y332, structure, overview); 3-chlorophenyl phenothiazine carbamate; 3-methoxyphenyl phenothiazine carbamate; 3-methylphenyl phenothiazine carbamate; 4-biphenyl phenothiazine carbamate; 4-chlorophenyl phenothiazine carbamate; 4-methoxyphenyl phenothiazine carbamate; 4-methylphenyl phenothiazine carbamate; 4-t-butylphenyl phenothiazine carbamate; butyl carbamate; cyclopentyl phenothiazine carbamate; donepezil; ethyl carbamate; galanthamine; inhibitor molecular mechanics calculations, general mechanism of pseudoirreversible cholinesterase inhibition by carbamates. Enzyme deactivation is initiated by nucleophilic attack of the catalytic triad serine oxygen on the carbonyl group of the carbamate, structure-activity relationships, overview; phenyl phenothiazine carbamate; propyl phenothiazine carbamate; rivastigmine; t-butyl phenothiazine carbamate
Ki: molecular mechanics calculations and inhibition kinetics, overview
Names used: acetylcholinesterase; AChE

Nemukhin, A.V.; Lushchekina, S.V.; Bochenkova, A.V.; Golubeva, A.A.; Varfolomeev, S.D. Characterization of a complete cycle of acetylcholinesterase catalysis by ab initio QM/MM modeling (2008), J. Mol. Model., 14, 409-416.
Organisms: Tetronarce californica
Reaction and mechanism: acetylcholine + H2O = choline + acetate (reaction mechanism, active site structure, the catalytic triad comprises the residues Ser203, His447, Glu334, residues Ser203 and His447 are directly involved in the reaction, serving as nucleophilic attacking group and general acid base catalytic elements, respectively, at the acylation stage of the enzymatic reaction. Modern molecular modeling using tools including molecular docking, molecular dynamics (MD), quantum chemistry and the combined quantum mechanical-molecular mechanical method, overview)
Variants: E202Q (structure analysis)
Crystal structure: crystal structure analysis, overview
Names used: acetylcholinesterase; AChE